Biosynthesis of verticillin in Gliocladium sp.

Organism: Gliocladium sp. (NCBI taxon 1955101)
Biosynthetic class: NRPS, Type I
Locus: KY359203.1
Annotation: completeness unknown, quality questionable.

Compounds
- verticillin: C30H28N6O5S4, 680.1004 Da; SMILES C[C@]12C(=O)N3[C@@H]4[C@@](C[C@@]3(C(=O)N1C)SS2)(C5=CC=CC=C5N4)C67[C@@H]([C@]89C(=O)N([C@](C(=O)N8[C@H]6NC1=CC=CC=C71)(SS9)C)C)O; bioactivity: antibacterial at 2.0 µg/mL, antitumor at 0.2 µg/mL

Genes, in cluster order
- verB (AQZ42168.1): putative cytochrome P450. predicted role: biosynthetic, additional; domains p450
- verZ (AQZ42167.1): putative zinc finger
- verG (AQZ42166.1): putative glutathione S-transferase. predicted role: biosynthetic, additional; domains GST_N_3, GST_C
- verJ (AQZ42165.1): putative membrane dipeptidase
- verK (AQZ42164.1): putative Gamma-glutamylcyclotransferase
- verP (AQZ42163.1): putative nonribosomal peptide synthase. predicted role: biosynthetic; domain order AMP-binding - PCP - Condensation_DCL - AMP-binding - PCP
- verC (AQZ42162.1): putative cytochrome P450 oxidoreductase. predicted role: biosynthetic, additional; domains p450
- verI (AQZ42161.1): putative aminotransferase. predicted role: biosynthetic, additional; domain order Aminotran_1_2
- vern (AQZ42160.1): putative methyltransferase
- verM (AQZ42159.1): putative O-methyltransferase. predicted role: biosynthetic, additional
- verL (AQZ42158.1): putative cytochrome P450. predicted role: biosynthetic, additional; domains p450
- verT (AQZ42157.1): putative thioredoxin reductase. predicted role: biosynthetic, additional; domains Pyr_redox_2
- verA (AQZ42156.1): putative ABC multidrug transporter. predicted role: transport

References: PMID 28376389, doi:10.7164/antibiotics.23.420, doi:10.1128/spectrum.03400-23